A KEGG ortholog group

Reactions catalysed
Isopenicillin N + Acyl-CoA + H2O <=> Penicillin + CoA + L-2-Aminoadipate (R06361)

Pathways
Penicillin and cephalosporin biosynthesis (map00311)
Metabolic pathways (map01100)
Biosynthesis of secondary metabolites (map01110)

Modules
Penicillin biosynthesis, aminoadipate + cycteine + valine => penicillin (M00672)

Functional classification
KEGG Orthology (KO) > Brite Hierarchies > Protein families: metabolism > Peptidases and inhibitors
KEGG Orthology (KO) > Brite Hierarchies > Protein families: metabolism > Polyketide biosynthesis proteins
Enzymes > 2. Transferases > 2.3  Acyltransferases > 2.3.1  Transferring groups other than aminoacyl groups > 2.3.1.164  this ortholog
Peptidases and inhibitors > Cysteine peptidases > Family C45
Polyketide biosynthesis proteins > Nonribosomal peptide tailoring proteins > Others

The ortholog described above: isopenicillin-N N-acyltransferase
KEGG ortholog K10852
Symbol: PENDE
EC: 2.3.1.164

Cross-references
GO: 0050640

References
Tobin MB et al. Molecular characterization of the acyl-coenzyme A:isopenicillin N acyltransferase gene (penDE) from Penicillium chrysogenum and Aspergillus nidulans and activity of recombinant enzyme in Escherichia coli. J Bacteriol 172:5908-14 (1990) PMID:2120195
